Cholesterol biosynthesis 3 (Kandustch-Russell pathway) in Haemonchus contortus
Subsystem of Haecon_GEMv05, a genome-scale metabolic model of Haemonchus contortus. It holds 7 reactions and 2 genes.

1. lanosterol delta24-reductase, EC 1.3.1.72
   H+ + lanosterol + NADPH → 24,25-dihydrolanosterol + NADP+  (cytosol)
   Genes: V3C99_011012

2. MAR01543, EC 1.14.13.72
   4,4-dimethyl-5alpha-cholesta-8-en-3-beta-ol + H+ + NADPH + O2 → 4alpha-hydroxymethyl-4beta-methyl-5alpha-cholesta-8-en-3beta-ol + H2O + NADP+  (cytosol)
   Genes: V3C99_008506

3. MAR01544, EC 1.14.13.72
   4alpha-hydroxymethyl-4beta-methyl-5alpha-cholesta-8-en-3beta-ol + H+ + NADPH + O2 → 4alpha-formyl-4beta-methyl-5alpha-cholesta-8-en-3beta-ol + 2 H2O + NADP+  (cytosol)
   Genes: V3C99_008506

4. MAR01545, EC 1.14.13.72
   4alpha-formyl-4beta-methyl-5alpha-cholesta-8-en-3beta-ol + H+ + NADPH + O2 → 4alpha-carboxy-4beta-methyl-5alpha-cholesta-8-en-3beta-ol + H2O + NADP+  (cytosol)
   Genes: V3C99_008506

5. MAR01548, EC 1.14.13.72
   4alpha-methyl-cholesta-8-enol + H+ + NADPH + O2 → 4alpha-hydroxymethyl-5alpha-cholesta-8-en-3beta-ol + H2O + NADP+  (cytosol)
   Genes: V3C99_008506

6. MAR01549, EC 1.14.13.72
   4alpha-hydroxymethyl-5alpha-cholesta-8-en-3beta-ol + H+ + NADPH + O2 → 4alpha-formyl-5alpha-cholesta-8-en-3beta-ol + 2 H2O + NADP+  (cytosol)
   Genes: V3C99_008506

7. MAR01550, EC 1.14.13.72
   4alpha-formyl-5alpha-cholesta-8-en-3beta-ol + H+ + NADPH + O2 → 4alpha-carboxy-5alpha-cholesta-8-en-3beta-ol + H2O + NADP+  (cytosol)
   Genes: V3C99_008506

Genes: V3C99_011012, V3C99_008506